Subunit: ZBTB16
Organism: Homo sapiens

Complexes listed under this subunit:
ZBTB16, IRF2BP2 [PDB; PDB:8yth]
ZBTB16/ZBTB32: ZBTB16, ZBTB32 [SIGNOR]